RHEA:48652: lipoxin B4 + reduced [NADPH--hemoprotein reductase] + O2 = 20-hydroxy-lipoxin B4 + oxidized [NADPH--hemoprotein reductase] + H2O + H(+)

Participants:
- lipoxin B4 [lipoxin B4(1−)]: CHEBI:67031; formula C20H31O5, charge -1; SMILES CCCCC[C@H](O)[C@H](O)/C=C/C=C/C=C\C=C\[C@@H](O)CCCC(=O)[O-]
- reduced [NADPH--hemoprotein reductase]: GENERIC:11964; reactive part FMNH2 (CHEBI:57618)
- O2 [dioxygen]: CHEBI:15379; formula O2, charge 0; SMILES O=O
- 20-hydroxy-lipoxin B4 [20-hydroxylipoxin B4(1−)]: CHEBI:90711; formula C20H31O6, charge -1; SMILES O=C([O-])CCC[C@H](O)/C=C/C=C\C=C\C=C\[C@@H](O)[C@@H](O)CCCCCO
- oxidized [NADPH--hemoprotein reductase]: GENERIC:11965; reactive part FMN (CHEBI:58210)
- H2O [water]: CHEBI:15377; formula H2O, charge 0; SMILES O
- H(+) [hydron]: CHEBI:15378; formula H, charge 1; SMILES [H+]
Reaction SMILES (left to right): CCCCC[C@H](O)[C@H](O)/C=C/C=C/C=C\C=C\[C@@H](O)CCCC(=O)[O-].CC1=C(C)C=C2C(=C1)NC1=C(NC(=O)NC1=O)N2C[C@H](O)[C@H](O)[C@H](O)COP(=O)([O-])[O-].O=O>>O=C([O-])CCC[C@H](O)/C=C/C=C\C=C\C=C\[C@@H](O)[C@@H](O)CCCCCO.CC1=C(C)C=C2C(=C1)/N=C1/C(=O)[N-]C(=O)N=C1N2C[C@H](O)[C@H](O)[C@H](O)COP(=O)([O-])[O-].[H]O[H].[H+]
Status: approved, chemically balanced.

Enzymes curated in Swiss-Prot (1 proteins, 1 organisms):
- Homo sapiens (Human): CYP4F3, Cytochrome P450 4F3 (Q08477; physiological direction left-to-right; experimental; PMID:15364545, PMID:9675028)

Literature: PMID:9675028, PMID:15364545
